# DUOXA2
Organism: Homo sapiens

Complexes listed under this subunit:
- DUOX2-DUOXA2 dual oxidase complex: DUOXA2 x2, DUOX2 x2 [ComplexPortal; PMID 25761904, 18688235, 14755292]